Organism: Amycolatopsis mediterranei (strain S699) (Nocardia mediterranei)

Sub-pathway: D-glyceraldehyde 3-phosphate and glycerone phosphate from D-glucose
Step 3 of 4: Pyrophosphate--fructose 6-phosphate 1-phosphotransferase, gene pfp (RAM_12510), UniProt Q9AGC0, EC 2.7.1.90
  beta-D-fructose 6-phosphate + diphosphate = beta-D-fructose 1,6-bisphosphate + phosphate + H(+) [RHEA:13613]
  Cofactors: Mg(2+)
  Regulation: Non-allosteric.
  Location: Cytoplasm
  Function: Catalyzes the phosphorylation of D-fructose 6-phosphate, the first committing step of glycolysis. Uses inorganic phosphate (PPi) as phosphoryl donor instead of ATP like common ATP-dependent phosphofructokinases (ATP-PFKs), which renders the reaction reversible, and can thus function both in glycolysis and gluconeogenesis. Consistently, PPi-PFK can replace the enzymes of both the forward (ATP-PFK) and reverse (fructose-bisphosphatase (FBPase)) reactions.
  Evidence for the pathway: by sequence model

Pathway: glycolysis (carbohydrate degradation) in Amycolatopsis mediterranei (strain S699) (Nocardia mediterranei).
